Pathway: 2-deoxy-D-ribose 1-phosphate degradation
Organism: Sinorhizobium medicae (strain WSM419) (Ensifer medicae)

Class: Carbohydrate degradation

Sub-pathway: D-glyceraldehyde 3-phosphate and acetaldehyde from 2-deoxy-alpha-D-ribose 1-phosphate
Step 1 of 2: Phosphopentomutase, gene deoB (Smed_3345), UniProt A6UET6, EC 5.4.2.7
  2-deoxy-alpha-D-ribose 1-phosphate = 2-deoxy-D-ribose 5-phosphate [RHEA:27658]
  alpha-D-ribose 1-phosphate = D-ribose 5-phosphate [RHEA:18793]
  Cofactors: Mn(2+)
  Location: Cytoplasm
  Evidence for the pathway: by sequence model
Step 2 of 2: Deoxyribose-phosphate aldolase, gene deoC (Smed_2469), UniProt A6UCC1, EC 4.1.2.4
  2-deoxy-D-ribose 5-phosphate = D-glyceraldehyde 3-phosphate + acetaldehyde [RHEA:12821]
  Location: Cytoplasm
  Function: Catalyzes a reversible aldol reaction between acetaldehyde and D-glyceraldehyde 3-phosphate to generate 2-deoxy-D-ribose 5-phosphate.
  Evidence for the pathway: by sequence model
